One lipid class (a kind of Ganglioside GT3), from SwissLipids.
SMILES: O([C@@H]1[C@H]([C@H](O[C@@H]2[C@H](O[C@@H](OC[C@@H]([C@@H](CCCCCCCCCCCCCCCCC)O)NC(=O)*)[C@@H]([C@H]2O)O)CO)O[C@@H]([C@@H]1O)CO)O)[C@]3(O[C@]([C@@H]([C@H](C3)O)NC(C)=O)([C@@H]([C@H](O[C@]4(O[C@]([C@@H]([C@H](C4)O)NC(C)=O)([C@@H]([C@@H](CO)O[C@]5(O[C@]([C@@H]([C@H](C5)O)NC(C)=O)([C@@H]([C@@H](CO)O)O)[H])C(=O)[O-])O)[H])C(=O)[O-])CO)O)[H])C([O-])=O

This is Ganglioside GT3(d20:0).